2-[(L-alanin-3-ylcarbamoyl)methyl]-3-(2-aminoethylcarbamoyl)-2-hydroxypropanoate (cpd38328) in ModelSEED biochemistry

formula C11H20N4O7, charge 0; SMILES [NH3+]CCNC(=O)CC(O)(CC(=O)NC[C@H]([NH3+])C(=O)[O-])C(=O)[O-]; InChIKey GKMWYFDLBOVUPV-KGFZYKRKSA-N

ChEBI 142971

Formed in:
- ATP + L-2,3-Diaminopropionate + 2-[(2-aminoethylcarbamoyl)methyl]-2-hydroxybutanedioate <=> PPi + AMP + 2-[(L-alanin-3-ylcarbamoyl)methyl]-3-(2-aminoethylcarbamoyl)-2-hydroxypropanoate (rxn54617)
Consumed in:
- ATP + 2-Oxoglutarate + 2-[(L-alanin-3-ylcarbamoyl)methyl]-3-(2-aminoethylcarbamoyl)-2-hydroxypropanoate <=> PPi + AMP + H+ + staphyloferrin B (rxn54618)